Caption: Schematic diagrams of: (A) the methionine (MET) pathway (DMSP, dimethylsulphoniopropionate; SAM, S-adenosylmethionine; SMM, S-methylmethionine; NA, nicotianamine; PA, polyamine; ACS, Aminocyclopropane-1-carboxylic acid synthase (ACC synthase); ACO, ACC oxidase; SDC, SMM decarboxylase; DOX, DMSP-amine oxidase; HserP, O-phosphohomoserine), the stages involving synthesis of SMM and DMSP-amine occur outside the chloroplast envelope before DMSP-amine is transported into the chloroplast envelope where DMSP is formed (); (B) oxidation of DMSP products by ROS (DMS, dimethylsulphide; DMSO, dimethylsuphoxide; MSNA, methane sulphinic acid) (; ; ); (C) the methyl-erythritol (MEP) pathway (GA3P, glyceraldehyde 3-phosphate; DMADP, dimethylallyl diphosphate; DXR, 1-deoxy-D-xylulose 5-phosphate reductoisomerase; GPP, geranyl diphosphate; GGPP, geranylgeranyl diphosphate; DXP, 1-deoxy-D-xylulose 5-phosphate; DXS, 1-deoxyxylulose 5-phosphate synthase; HMBPP, (E)-4-hydroxy-3-methylbutyl-2-enyl pyrophosphate; MVA, mevalonate synthesized via the mevalonate pathway contributing to IPP) (), all stages other than MVA and the formation of gibberellins occur within the chloroplast, and; (D) oxidation of isoprene by ROS ().
Paper: Moderate Drought Stress Induces Increased Foliar Dimethylsulphoniopropionate (DMSP) Concentration and Isoprene Emission in Two Contrasting Ecotypes of Arundo donax. Matthew Haworth, et al. Front Plant Sci. 2017;8:1016. PMC5468454, F1
Pathway figure: Moderate Drought Stress Induces Increased Foliar Dimethylsulphoniopropionate (DMSP) Concentration and Isoprene Emission in Two Contrasting Ecotypes of Arundo donax
